MNXR176415: 3,6-anhydro-alpha-L-galactosidase

Reaction: beta-D-galactose (MNXM112) + 3,6-anhydro-alpha-L-galactopyranose (MNXM738786) = neoagarobiose (MNXM12441) + H2O (WATER)
Mass and charge balanced.
Compounds:
- beta-D-galactose (MNXM112; chebi:27667), C6H12O6, charge 0, SMILES OC[C@H]1O[C@@H](O)[C@H](O)[C@@H](O)[C@H]1O
- 3,6-anhydro-alpha-L-galactopyranose (MNXM738786; chebi:83433), C6H10O5, charge 0, SMILES O[C@H]1[C@@H]2OC[C@H](O[C@H]1O)[C@H]2O
- neoagarobiose (MNXM12441; metacycM:CPD-13433), C12H20O10, charge 0, SMILES OC[C@H]1O[C@@H](O)[C@H](O)[C@@H](O[C@@H]2O[C@H]3CO[C@@H]([C@@H]2O)[C@@H]3O)[C@H]1O
- H2O (WATER; mnx:WATER), H2O, charge 0, SMILES [H]O[H]
EC numbers: 3.2.1.159 (alpha-neoagaro-oligosaccharide hydrolase)

The same reaction in each source database:
- ModelSEED rxn22894 (3,6-anhydro-alpha-L-galactosidase; RXN-12426.c): H2O + 3,6-anhydro-alpha-L-galactopyranosyl-(1->3)-D-galactose = beta D-Galactose + 3,6-anhydro-alpha-L-galactopyranose
